A compound

[Properties]
* Formula: C21H37ClN
* Exact mass: 338.2615
* Mol weight: 338.98

[Pathways]
* Antiarrhythmic drugs (map07037)
* Potassium channel blocking and opening drugs (map07232)

The compound described above: Clofilium
KEGG compound C13772

[Cross-references]
* CAS: 68379-02-2
* PubChem: 854018
* ChEBI: 34649
* J-GLOBAL: J354.009J
